Pathway figure: Wnt Signaling in Cardiovascular Disease: Opportunities and Challenges
Paper: Wnt Signaling in Cardiovascular Disease: Opportunities and Challenges. Austin Gay, et al. Curr Opin Lipidol. ;28(5):387-396. PMC5773247, F1
Automatic matches of the figure's words to Homo sapiens gene names (unchecked): LRP5, LRP6, RYK, CDC42, RAC1, MTOR, RHOA, CTNNB1, USF1, JUN, RUNX2, MSX2, KLF5, IL4

Caption: Frizzled (Fzd) Wnt receptors form ligand-dependent heterodimers with the LDL receptor related proteins LRP5 and LRP6 to convey canonical signals conveyed by nuclear β-catenin. Since GSK3 also inhibits Taz and mTOR, canonical Wnt activation is often associated with upregulation of these pathways. Inhibitory proteins of the sclerostin and Dickkopf (Dkk) families directly bind to LRP5/6. Other Wnt ligand-dependent Fzd receptor complexes signal via pathways that do not require LRPs and β-catenin; G proteins of the Rho/Rac/cdc42 and Gαq families, and intracellular calcium and cytoskeletal signals, utilize transcription factors of the NFAT, USF, and Jun/AP1 to convey these noncanonical signals. Dishevelled (Dvl) platform proteins contribute to both canonical and noncanonical programs. The ROR/Ryk family of receptor tyrosine kinases (TK) can signal within the Fzd cell polarity pathway or via 14-3-3 platform proteins. The secreted frizzled related proteins (SFRPs) bind Wnt ligands as faux (decoy) receptors, and inhibit both canonical and noncanonical signals. Green asterix, phosphorylation increased with Wnt signaling; yellow asterisk, phosphorylation decreased with Wnt signaling.
